Reaction: Reduced acceptor + 3-dehydro-alpha-D-glucosyl beta-D-fructofuranoside = sucrose + Acceptor
Not balanced or not checked.
Compounds:
- Reduced acceptor (MNXM1102419; keggC:C00030)
- 3-dehydro-alpha-D-glucosyl beta-D-fructofuranoside (MNXM2937; chebi:17429), C12H20O11, charge 0, SMILES O=C1[C@@H](O)[C@@H](O[C@]2(CO)O[C@H](CO)[C@@H](O)[C@@H]2O)O[C@H](CO)[C@H]1O
- sucrose (MNXM1104180; chebi:17992), C12H22O11, charge 0, SMILES OC[C@H]1O[C@@](CO)(O[C@H]2O[C@H](CO)[C@@H](O)[C@H](O)[C@H]2O)[C@@H](O)[C@@H]1O
- Acceptor (MNXM8975; keggC:C00028)

The same reaction in each source database:
- KEGG: Sucrose + Acceptor <=> 3-Ketosucrose + Reduced acceptor

Names: sucrose:(acceptor) 3-oxidoreductase; glucoside 3-dehydrogenase (acceptor)
EC numbers: 1.1.99.13 (glucoside 3-dehydrogenase (acceptor))
Source identifiers: KEGG R00808
MetaNetX MNXR106698
